Reaction: (S)-malate (MNXM1107192) = fumarate (MNXM737340) + H2O (WATER)
Mass and charge balanced.

The same reaction in each source database:
- BiGG: L-Malate = Fumarate + H2O H2O
- BiGG: L-Malate = H2O H2O + Fumarate
- KEGG: (S)-Malate <=> Fumarate + H2O
- MetaCyc: (S)-malate <=> fumarate + H2O
- Rhea: (S)-malate = fumarate + H2O
- SABIO-RK: L-Malate = H2O + Fumarate
- ModelSEED: L-Malate = H2O + Fumarate
- VMH: Water + Fumarate => L-malate

Names: Fumarase; Fumarase,glycosome; Fumarase mitochondrial; (S)-malate hydro-lyase (fumarate-forming); fumarate hydration; malate dehydration; (S)-Malate hydro-lyase; (S)-malate hydro-lyase; Fumarate Hydratase; Fumarate hydratase; L-malate hydro-lyase; R01082; fumarase; fumarate hydratase; FUMHYDR-RXN.m; JM_Cre_58; JM_Cre_60; JM_Cre_62
EC numbers: 4.2.1.2 (fumarate hydratase)
Source identifiers: BiGG FUM, BiGG FUMg, BiGG FUMm, KEGG R01082, MetaCyc FUMHYDR-RXN, Rhea 12460, SABIO-RK 256, ModelSEED rxn00799, ModelSEED rxn19740, ModelSEED rxn33856, ModelSEED rxn33857, ModelSEED rxn33858, VMH FUM, VMH FUMm
MetaNetX MNXR99705
